D-ribose degradation in Thermotoga petrophila (strain ATCC BAA-488 / DSM 13995 / JCM 10881 / RKU-1)

Class: Carbohydrate metabolism

Sub-pathway: D-ribose 5-phosphate from beta-D-ribopyranose
Step 1 of 2: D-ribose pyranase, gene rbsD (Tpet_1791), UniProt A5INL8, EC 5.4.99.62
  beta-D-ribopyranose = beta-D-ribofuranose [RHEA:25432]
  Location: Cytoplasm
  Evidence for the pathway: by sequence model
